Automatic matches of the figure's words to Homo sapiens gene names (unchecked): FYN, HCK, SRC, STAT3, EGFR, SMAD3

Caption: Src family kinase signaling in renal fibrosis. Injury to the kidney induces Src activation that leads to epithelial growth factor receptor (EGFR) transactivation. Activated EGFR triggers overproduction of transforming growth factor (TGF)-β1 and subsequent activation of Smad3 signaling, a key profibrotic pathway responsible for activation and proliferation of renal fibroblasts and deposition of extracellular matrix proteins. Smad3 also mediates Hck-induced renal fibrosis, and signal transducer and activator of transcription 3 (STAT3) is required for Src- and Fyn-stimulated profibrotic responses in the kidney.
Paper: Src family kinases in chronic kidney disease. Jun Wang, et al. Am J Physiol Renal Physiol. 2017 Sep 1;313(3):F721-F728. PMC5625110, F1
Pathway figure: Src family kinase signaling in renal fibrosis
